Triacylglycerols are highly concentrated stores of metabolic energy due to their nearly anhydrous storage form and the high yield of free energy on oxidation. Not all known lipases hydrolyse triacylglycerols. Ones related to this function are listed in the subsystem. Most of these functions are more specific for eukaryotic metabolism and occur as well in plant and animal pathogens.

Variant code:
1-Diacylglycerol lypase, monoacylglycerol lipase and lysophospholipases are present
2-Diacylglycerol lypase, monoacylglycerol lipase are present
3-Monoacylglycerol lipase is present
8-Diacylglycerol lypase is present
2-Triacylglycerol lipase and Lysophospholipase present
5-Triacylglycerol lipase is present
6-Lysophospholipase and Lisophospholipase 2 are present
7-One Lysophospholipase of any type is present
9-Lysophospholipase2 and Phospholipase A1 are present

Notes:
2.7.1.94-no sequence, one match in ncbi: Q53H12
DEFINITION Multiple substrate lipid kinase, mitochondrial precursor
(Multi-substrate lipid kinase) (MuLK) (HsMuLK) (Acylglycerol
kinase) (hAGK).
MGAT: only eukaryotic (at least from known sequences)
Reference:
http://www.ncbi.nlm.nih.gov/entrez/query.fcgi?cmd=Retrieve&db=pubmed&dopt=Abstract&list_uids=15939762&itool=iconfft&query_hl=1&itool=pubmed_docsum
The bioactive phospholipids, lysophosphatidic acid (LPA) and phosphatidic acid (PA), regulate pivotal processes related to the pathogenesis of cancer. Here, we report characterization of a novel lipid kinase, designated acylglycerol kinase (AGK), that phosphorylates monoacylglycerol and diacylglycerol to form LPA and PA, respectively.
http://www.jbc.org/cgi/reprint/261/12/5597
acylglycerol o-acyltransferase: ??
Adiponutrin (iPLA2-epsilon) [Includes: Triacylglycerol lipase ; Acylglycerol O-acyltransferase ]
gi|32469599|sp|Q9NST1|ADPN_HUMAN[32469599]




ScenarioInput CompoundsOutput CompoundsPaint on MapStatus in 240292.3



Glycerophospholipid metabolism (link to KEGG)Glycerolipid metabolism (link to KEGG)

These are the curators' notes on the SEED subsystem Triacylglycerol metabolism.